N-acetylneuraminate degradation in Corynebacterium efficiens (strain DSM 44549 / YS-314 / AJ 12310 / JCM 11189 / NBRC 100395)

Class: Amino-sugar metabolism

Sub-pathway: D-fructose 6-phosphate from N-acetylneuraminate
Step 5 of 5: Glucosamine-6-phosphate deaminase, gene nagB (CE2518), UniProt Q8FMI6, EC 3.5.99.6
  alpha-D-glucosamine 6-phosphate + H2O = beta-D-fructose 6-phosphate + NH4(+) [RHEA:12172]
  Evidence for the pathway: by sequence model
